doxantrazole
Rattus norvegicus, Comparative Toxicogenomics Database, MeSH C010134

Effects on cell and tissue processes:
- doxantrazole results in decreased histamine secretion mediated by immunoglobulin, in Intestines, Mast Cells (PMID 2448357)
- doxantrazole results in decreased histamine secretion mediated by immunoglobulin, in Peritoneum, Mast Cells (PMID 2448357)
